N,N',N'',N'''-tetraacetylchitotetraono-1,5-lactone (cpd38356) in ModelSEED biochemistry

formula C32H52N4O21, charge 0; SMILES CC(=O)N[C@H]1[C@H](O[C@H]2[C@H](O)[C@@H](NC(C)=O)C(=O)O[C@@H]2CO)O[C@H](CO)[C@@H](O[C@@H]2O[C@H](CO)[C@@H](O[C@@H]3O[C@H](CO)[C@@H](O)[C@H](O)[C@H]3NC(C)=O)[C@H](O)[C@H]2NC(C)=O)[C@@H]1O; InChIKey ZWAGRNFKEYEKAL-GIWPWQNKSA-N

ChEBI 143143

Formed in:
- O2 + N,N',N'',N'''-tetraacetyl chitotetraose => H2O2 + N,N',N'',N'''-tetraacetylchitotetraono-1,5-lactone (rxn54684)
Consumed in:
- H2O + N,N',N'',N'''-tetraacetylchitotetraono-1,5-lactone <=> H+ + N,N',N'',N'''-tetraacetylchitotetraonate (rxn54687)